Organism: Homo sapiens

Complexes listed under this subunit:
1. [this subunit] x4 [PDB; PDB:6lii, PDB:6lhr, PDB:6k9y]

Subunit: VAT1